TRAIP (Homo sapiens): relations recorded in Comparative Toxicogenomics Database

TRAIP is affected by 17beta-estradiol [PMID 23373633]; 2,3,7,8-tetrachlorodibenzodioxine [PMID 12167310, 19465110, 19684285, 32109520, 33387578]; 2-palmitoylglycerol [PMID 37199045]; all-trans-retinoic acid [PMID 33167477]; aristolochic acid A [PMID 33212167]; benzo[a]pyrene [PMID 17879257, 20064835, 27901495, 32234424]; bisphenol A [PMID 25181051, 29275510]; cadmium atom [PMID 35301059]; caffeine [PMID 35688186]; calcitriol [PMID 21592394]; cisplatin [PMID 27594783]; copper(II) sulfate [PMID 19549813]; ethyl methanesulfonate [PMID 23649840]; folic acid [PMID 16361273]; gallic acid [PMID 34408198]; geraniol [PMID 27683099]; methyl methanesulfonate [PMID 23649840]; paracetamol [PMID 22230336, 26690555, 33387578]; perfluorooctane-1-sulfonic acid [PMID 27153767]; rotenone [PMID 29955902]; sodium arsenite [PMID 29301061]; sunitinib [PMID 31533062]; testosterone [PMID 21592394]; zoledronic acid [PMID 20977926].